Organism: Brucella melitensis biotype 2 (strain ATCC 23457)

Sub-pathway: protein N(6)-(lipoyl)lysine from octanoyl-[acyl-carrier-protein]
Step 1 of 2: Octanoyltransferase, gene lipB (BMEA_B0564), UniProt C0RLB0, EC 2.3.1.181
  octanoyl-[ACP] + L-lysyl-[protein] = N(6)-octanoyl-L-lysyl-[protein] + holo-[ACP] + H(+) [RHEA:17665]
  Location: Cytoplasm
  Evidence for the pathway: by sequence model
Step 2 of 2: Lipoyl synthase, gene lipA (BMEA_A1169), UniProt C0RJ95, EC 2.8.1.8
  [[Fe-S] cluster scaffold protein carrying a second [4Fe-4S](2+) cluster] + N(6)-octanoyl-L-lysyl-[protein] + 2 oxidized [2Fe-2S]-[ferredoxin] + 2 S-adenosyl-L-methionine + 4 H(+) = [[Fe-S] cluster scaffold protein] + N(6)-[(R)-dihydrolipoyl]-L-lysyl-[protein] + 4 Fe(3+) + 2 hydrogen sulfide + 2 5'-deoxyadenosine + 2 L-methionine + 2 reduced [2Fe-2S]-[ferredoxin] [RHEA:16585]
  Cofactors: [4Fe-4S] cluster
  Location: Cytoplasm
  Evidence for the pathway: by sequence model

Pathway: protein lipoylation via endogenous pathway (protein modification) in Brucella melitensis biotype 2 (strain ATCC 23457).
